shikonin
Rattus norvegicus, Comparative Toxicogenomics Database, MeSH C016101

Shikonin results in decreased activity of protein:
- Cyp1a2, Cyp2b1, Cyp2c11, Cyp2d1, Cyp2e1, Cyp3a2 (PMID 28941798)

Shikonin results in decreased expression of protein:
- Ccnd1, Ccne1, Pcna (PMID 16061028)

Shikonin results in increased expression of protein:
- Cdkn1a (PMID 16061028)

Interactions in context:
- shikonin inhibits the reaction [Glutamic Acid results in increased expression of ATF6 protein] (PMID 35028790)
- [Enzyme Activators results in increased activity of EIF2AK3 protein] inhibits the reaction [shikonin inhibits the reaction [Glutamic Acid results in increased expression of BAX protein]] (PMID 35028790)
- shikonin inhibits the reaction [Glutamic Acid results in increased expression of and affects the localization of BAX protein] (PMID 35028790)
- shikonin inhibits the reaction [Thapsigargin results in increased expression of BAX protein] (PMID 35028790)
- 1,3-benzothiazol-2-yl(2-((2-(3-pyridinyl)ethyl)amino)-4-pyrimidinyl)acetonitrile promotes the reaction [shikonin inhibits the reaction [Glutamic Acid results in decreased expression of BCL2 protein]] (PMID 35028790)
- MKC8866 promotes the reaction [shikonin inhibits the reaction [Glutamic Acid results in decreased expression of BCL2 protein]] (PMID 35028790)
- shikonin inhibits the reaction [Glutamic Acid results in decreased expression of BCL2 protein] (PMID 35028790)
- shikonin inhibits the reaction [Thapsigargin results in decreased expression of BCL2 protein] (PMID 35028790)
- ursodoxicoltaurine inhibits the reaction [shikonin inhibits the reaction [Glutamic Acid results in decreased expression of BCL2 protein]] (PMID 35028790)
- [Enzyme Activators results in increased activity of EIF2AK3 protein] inhibits the reaction [shikonin inhibits the reaction [Glutamic Acid results in increased cleavage of CASP12 protein]] (PMID 35028790)
- shikonin inhibits the reaction [Glutamic Acid results in increased expression of and results in increased cleavage of CASP12 protein] (PMID 35028790)
- shikonin inhibits the reaction [Glutamic Acid results in increased expression of CASP3 protein modified form] (PMID 35028790)
- shikonin inhibits the reaction [CYP3A2 protein results in increased hydroxylation of Midazolam] (PMID 28941798)
- [Enzyme Activators results in increased activity of EIF2AK3 protein] inhibits the reaction [shikonin inhibits the reaction [Glutamic Acid results in increased expression of DDIT3 protein]] (PMID 35028790)
- shikonin inhibits the reaction [Glutamic Acid results in increased expression of DDIT3 protein] (PMID 35028790)
- GSK2656157 promotes the reaction [shikonin inhibits the reaction [Glutamic Acid results in increased phosphorylation of EIF2AK3 protein]] (PMID 35028790)
- shikonin inhibits the reaction [Glutamic Acid results in increased phosphorylation of EIF2AK3 protein] (PMID 35028790)
- shikonin inhibits the reaction [Thapsigargin results in increased phosphorylation of EIF2AK3 protein] (PMID 35028790)
- ursodoxicoltaurine promotes the reaction [shikonin inhibits the reaction [Glutamic Acid results in increased phosphorylation of EIF2AK3 protein]] (PMID 35028790)
- GSK2656157 promotes the reaction [shikonin inhibits the reaction [Glutamic Acid results in increased phosphorylation of EIF2S1 protein]] (PMID 35028790)
- shikonin inhibits the reaction [Glutamic Acid results in increased phosphorylation of EIF2S1 protein] (PMID 35028790)
- shikonin inhibits the reaction [Thapsigargin results in increased phosphorylation of EIF2S1 protein] (PMID 35028790)
- ursodoxicoltaurine promotes the reaction [shikonin inhibits the reaction [Glutamic Acid results in increased phosphorylation of EIF2S1 protein]] (PMID 35028790)
- shikonin inhibits the reaction [Glutamic Acid results in increased phosphorylation of ERN1 protein] (PMID 35028790)
- shikonin inhibits the reaction [Glutamic Acid results in increased phosphorylation of MAPK8 protein] (PMID 35028790)
- shikonin inhibits the reaction [Glutamic Acid results in increased phosphorylation of MAPK9 protein] (PMID 35028790)
- shikonin inhibits the reaction [UGT1A1 protein results in increased glucuronidation of Estradiol] (PMID 31128210)
- MKC8866 promotes the reaction [shikonin inhibits the reaction [Glutamic Acid results in increased expression of XBP1 protein alternative form]] (PMID 35028790)
- shikonin inhibits the reaction [Glutamic Acid results in increased expression of XBP1 protein alternative form] (PMID 35028790)

Effects on cell and tissue processes:
- shikonin results in decreased IRE1-mediated unfolded protein response, in Cervical Cord (PMID 35028790)
- [shikonin results in decreased IRE1-mediated unfolded protein response] which results in decreased expression of ATF6 protein, in Cervical Cord (PMID 35028790)
- [shikonin results in decreased IRE1-mediated unfolded protein response] which results in decreased expression of XBP1 protein alternative form, in Cervical Cord (PMID 35028790)
- [shikonin results in decreased IRE1-mediated unfolded protein response] which results in decreased phosphorylation of ERN1 protein, in Cervical Cord (PMID 35028790)
- [shikonin results in decreased IRE1-mediated unfolded protein response] which results in decreased phosphorylation of MAPK8 protein, in Cervical Cord (PMID 35028790)
- [shikonin results in decreased IRE1-mediated unfolded protein response] which results in decreased phosphorylation of MAPK9 protein, in Cervical Cord (PMID 35028790)
- shikonin inhibits the reaction [Glutamic Acid results in increased negative regulation of cell population proliferation], in Cerebral Cortex, Neurons (PMID 35028790)
- [shikonin results in decreased response to wounding] which results in increased negative regulation of neuron apoptotic process, in Cervical Cord (PMID 35028790)
- shikonin results in increased negative regulation of neuron apoptotic process, in PC12 Cells (PMID 35028790)
- shikonin inhibits the reaction [Antigen-Antibody Complex results in increased positive regulation of mast cell degranulation], in Mast Cells, Cell Line, Tumor (PMID 25451590)
- shikonin inhibits the reaction [Calcimycin results in increased positive regulation of mast cell degranulation], in Mast Cells, Cell Line, Tumor (PMID 25451590)
- shikonin inhibits the reaction [Glutamic Acid results in increased positive regulation of neuron apoptotic process], in Cerebral Cortex, Neurons (PMID 35028790)
- shikonin inhibits the reaction [Thapsigargin results in increased positive regulation of neuron apoptotic process], in Cerebral Cortex, Neurons (PMID 35028790)
- shikonin inhibits the reaction [Glutamic Acid results in increased positive regulation of response to endoplasmic reticulum stress], in Cerebral Cortex, Neurons (PMID 35028790)
- shikonin inhibits the reaction [Thapsigargin results in increased positive regulation of response to endoplasmic reticulum stress], in Cerebral Cortex, Neurons (PMID 35028790)
- shikonin inhibits the reaction [Glutamic Acid results in increased protein localization to mitochondrion], in Cerebral Cortex, Neurons (PMID 35028790)
- shikonin inhibits the reaction [[Glutamic Acid results in increased protein localization to mitochondrion] which affects the localization of BAX protein], in Cerebral Cortex, Neurons (PMID 35028790)
- shikonin results in decreased protein localization to mitochondrion, in Cervical Cord (PMID 35028790)
- [shikonin results in decreased protein localization to mitochondrion] which affects the localization of BAX protein, in Cervical Cord (PMID 35028790)
- shikonin results in decreased response to endoplasmic reticulum stress, in Cervical Cord (PMID 35028790)
- [shikonin results in decreased response to endoplasmic reticulum stress] which results in decreased cleavage of CASP12 protein, in Cervical Cord (PMID 35028790)
- [shikonin results in decreased response to endoplasmic reticulum stress] which results in decreased expression of DDIT3 protein, in Cervical Cord (PMID 35028790)
- [shikonin results in decreased response to endoplasmic reticulum stress] which results in decreased phosphorylation of EIF2AK3 protein, in Cervical Cord (PMID 35028790)
- [shikonin results in decreased response to endoplasmic reticulum stress] which results in decreased phosphorylation of EIF2S1 protein, in Cervical Cord (PMID 35028790)
- shikonin results in decreased response to wounding, in Cervical Cord (PMID 35028790)
- [shikonin results in decreased response to wounding] which results in decreased expression of BAX protein, in Cervical Cord (PMID 35028790)
- [shikonin results in decreased response to wounding] which results in decreased expression of CASP3 protein modified form, in Cervical Cord (PMID 35028790)
- [shikonin results in decreased response to wounding] which results in increased expression of BCL2 protein, in Cervical Cord (PMID 35028790)
- [shikonin results in decreased response to wounding] which results in increased expression of RBFOX3 protein, in Cervical Cord (PMID 35028790)
- [shikonin results in decreased response to wounding] which results in increased expression of TUBB3 protein, in Cervical Cord (PMID 35028790)
- shikonin affects xenobiotic metabolic process, in Plasma (PMID 39396719)
- shikonin affects xenobiotic metabolic process, in Microsomes, Liver (PMID 39396719)
- [shikonin affects xenobiotic metabolic process] which results in decreased metabolism of ponatinib, in Plasma (PMID 39396719)
- [shikonin affects xenobiotic metabolic process] which results in decreased metabolism of ponatinib, in Microsomes, Liver (PMID 39396719)
